# Otenabant hydrochloride (USAN)
KEGG drug D09363

Properties
- Formula: C25H25Cl2N7O. HCl
- Exact mass: 545.1264
- Mol weight: 546.87

Efficacy
- Antiobesity, Cannabinoid receptor inverse agonist

Targets
- CNR1

Pathways of the targets
- Neuroactive ligand-receptor interaction (hsa04080)

Class
- Gastrointestinal agent
- DG01705  Anoretic
- DG01754  Cannabinoid receptor inverse agonist

Classification
- Drug groups > Gastrointestinal agent > DG01705  Anoretic > DG01754  Cannabinoid receptor inverse agonist > DG01351  Otenabant
- Target-based classification of drugs > G Protein-coupled receptors > Rhodopsin family > Cannabinoid > CNR1

Comment
- Treatment of obesity
- Chemical structure group: DG01351

Cross-references
- CAS: 686347-12-6
- PubChem: 96026043
- LigandBox: D09363
